arf6b (ZFIN:ZDB-GENE-030131-9056)
Organism: Danio rerio
Type: Gene Ontology causal activity model

Annotated activities:
- arf6b acts causally upstream of or within epiboly involved in gastrulation with mouth forming second [genetic interaction: PMID 22399807]
- arf6b acts causally upstream of or within intrahepatic bile duct development [genetic interaction: PMID 26379158]